A KEGG ortholog group

Functional classification
KEGG Orthology (KO) > Brite Hierarchies > Protein families: genetic information processing > Chromosome and associated proteins
Chromosome and associated proteins > Eukaryotic type > Centrosome formation proteins > Augmin complex

This ortholog is HAUS augmin-like complex subunit 7.
KEGG ortholog K16590
Symbol: HAUS7, AUG7, UIP1

Genes in model organisms
Homo sapiens (human): HAUS7
Mus musculus (house mouse): Haus7
Arabidopsis thaliana (thale cress): AUG7
Rattus norvegicus (rat): Haus7
Danio rerio (zebrafish): haus7
Oryza sativa japonica (Japanese rice): 4324930

References
Uehara R et al. The augmin complex plays a critical role in spindle microtubule generation for mitotic progression and cytokinesis in human cells. Proc Natl Acad Sci U S A 106:6998-7003 (2009) doi:10.1073/pnas.0901587106
Li T et al. Identification of two proteins, S14 and UIP1, that interact with UCH37. FEBS Lett 488:201-5 (2001) doi:10.1016/S0014-5793(00)02436-4
Hotta T et al. Characterization of the Arabidopsis augmin complex uncovers its critical function in the assembly of the acentrosomal spindle and phragmoplast microtubule arrays. Plant Cell 24:1494-509 (2012) doi:10.1105/tpc.112.096610
